Srpk3 (MGI:MGI:1891338)
Organism: Mus musculus
Type: Gene Ontology causal activity model

Annotated activities:
- Srpk3 acts causally upstream of or within protein phosphorylation [PMID 16140986]
- Srpk3 acts causally upstream of or within skeletal muscle tissue development (results in development of skeletal musculature) [PMID 16140986]
- Srpk3 has protein serine/threonine kinase activity; input Srsf1 [PMID 16140986]
- Srpk3 has protein serine/threonine kinase activity; input Lbr [PMID 16140986]